Ikbkg: innate immunity interactions
Curated in InnateDB. Organism: Mus musculus.

- Traf5, Traf6, Birc2 and Ikbkg physically associate with Cd40 (physical association). anti bait coimmunoprecipitation, B cell, B-lymphoma cell line, PMID 20614026